Relations of Homo sapiens SLC34A3 in HumanCyc, through Pathway Commons
Pathway Commons derived these pairs by rule from the database's reactions. Any PMIDs belong to those reactions, and may not test the pair.

SLC34A3 catalyses a step that follows the step catalysed by ATP1A1 [PMID 2078500, 2430951, 2477373, 2559024, 2838329, 8288239 and 28 more]; ATP1A2 [PMID 2078500, 2430951, 2477373, 2559024, 2838329, 8288239 and 28 more]; ATP1A3 [PMID 2078500, 2430951, 2477373, 2559024, 2838329, 8288239 and 28 more]; ATP1A4 [PMID 2078500, 2430951, 2477373, 2559024, 2838329, 8288239 and 28 more]; ATP1B1 [PMID 2078500, 2430951, 2477373, 2559024, 2838329, 8288239 and 28 more]; ATP1B2 [PMID 2078500, 2430951, 2477373, 2559024, 2838329, 8288239 and 28 more]; ATP1B3 [PMID 2078500, 2430951, 2477373, 2559024, 2838329, 8288239 and 28 more]; FXYD2 [PMID 2078500, 2430951, 2477373, 2559024, 2838329, 8288239 and 21 more]; NKAIN1; NKAIN2; NKAIN3; NKAIN4; SLC24A2 [PMID 8815811, 9478004, 10484410, 10662833, 11294880, 12379639 and 4 more]; SLC24A3 [PMID 8815811, 9478004, 10484410, 10662833, 11294880, 12379639 and 4 more]; SLC24A4; SLC24A5; SLC8A1; SLC8A2 [PMID 2484986, 8815811, 12406570, 12750889, 12759754, 12811560].
SLC34A3 catalyses a step that precedes the step catalysed by ATP1A1 [PMID 2078500, 2430951, 2477373, 2559024, 2838329, 8288239 and 26 more]; ATP1A2 [PMID 2078500, 2430951, 2477373, 2559024, 2838329, 8288239 and 26 more]; ATP1A3 [PMID 2078500, 2430951, 2477373, 2559024, 2838329, 8288239 and 26 more]; ATP1A4 [PMID 2078500, 2430951, 2477373, 2559024, 2838329, 8288239 and 26 more]; ATP1B1 [PMID 2078500, 2430951, 2477373, 2559024, 2838329, 8288239 and 26 more]; ATP1B2 [PMID 2078500, 2430951, 2477373, 2559024, 2838329, 8288239 and 26 more]; ATP1B3 [PMID 2078500, 2430951, 2477373, 2559024, 2838329, 8288239 and 26 more]; FXYD2 [PMID 2078500, 2430951, 2477373, 2559024, 2838329, 8288239 and 19 more]; NKAIN1; NKAIN2; NKAIN3; NKAIN4; SLC24A2 [PMID 8815811, 9478004, 10484410, 10662833, 11294880, 12379639 and 4 more]; SLC24A3 [PMID 8815811, 9478004, 10484410, 10662833, 11294880, 12379639 and 4 more]; SLC24A4; SLC24A5 [PMID 2078500, 8288239, 8302848, 8327470, 10198426, 10329428 and 9 more]; SLC8A1; SLC8A2 [PMID 2484986, 8815811, 12406570, 12750889, 12759754, 12811560].
SLC34A3 controls transport of the chemical sodium(1+) [PMID 2078500, 8288239, 8302848, 8327470, 10198426, 10329428 and 6 more].